EC 2.1.1.16: methylene-fatty-acyl-phospholipid synthase (BRENDA)
Reaction: S-adenosyl-L-methionine + phospholipid olefinic fatty acid = S-adenosyl-L-homocysteine + phospholipid methylene fatty acid
Class: Transferases > Transferring one-carbon groups > Methyltransferases
Synonyms: methyltransferase, unsaturated phospholipid, unsaturated phospholipid methyltransferase, unsaturated-phospholipid methyltransferase
BRENDA pathways: phosphatidylethanolamine bioynthesis
KEGG pathways: Biosynthesis of secondary metabolites; Glycerophospholipid metabolism
MetaCyc pathways: phosphatidylcholine biosynthesis III; phosphatidylcholine biosynthesis IV; phosphatidylcholine biosynthesis V

Akamatsu, Y.; Law, J.H. Enzymatic alkylenation of phospholipid fatty acid chains by extracts of Mycobacterium phlei (1970), J. Biol. Chem., 245, 701-708.
Organisms: Mycolicibacterium phlei
Natural substrates and products: S-adenosyl-L-methionine + phospholipid olefinic fatty acid -> ? (enzymatic synthesis of tuberculostearic acid i.e. 10-methylstearic acid)
Substrates and products: S-adenosyl-L-methionine + phosphatidylethanolamine -> S-adenosyl-L-homocysteine + ? (alkylenation at the 10-carbon to give a methylene group); S-adenosyl-L-methionine + phosphatidylglycerol -> S-adenosyl-L-homocysteine + ? (alkylenation at the 10-carbon to give a methylene group); S-adenosyl-L-methionine + phosphatidylinositol -> S-adenosyl-L-homocysteine + ? (alkylenation at the 10-carbon to give a methylene group); S-adenosyl-L-methionine + phospholipid olefinic fatty acid -> S-adenosyl-L-homocysteine

Omar, I.; Crotti, M.; Li, C.; Pisak, K.; Czemerys, B.; Ferla, S.; van Noord, A.; Paul, C.E.; Karu, K.; Ozbalci, C.; Eggert, U.; Lloyd, R.; Barry, S.M.; Castagnolo, D. Insights into E. coli cyclopropane fatty acid synthase (CFAS) towards enantioselective carbene free biocatalytic cyclopropanation (2024), Angew. Chem. Int. Ed. Engl., 63, e202403493.
Organisms: Escherichia coli
Substrates and products: 3 S-adenosyl-L-methionine + 3 (2R)-3-[[(2,3-dihydroxypropoxy)(hydroxy)phosphoryl]oxy]-2-[[(9Z)-octadec-9-enoyl]oxy]propyl (9Z)-octadec-9-enoate -> 3 S-adenosyl-L-homocysteine + (2R)-3-[[(2,3-dihydroxypropoxy)(hydroxy)phosphoryl]oxy]-2-[[8-(2-octylcyclopropyl)octanoyl]oxy]propyl (9Z)-octadec-9-enoate + (11R)-14,17,18-trihydroxy-1-(2-octylcyclopropyl)-8,14-dioxo-9,13,15-trioxa-14lambda5-phosphaoctadecan-11-yl (9Z)-octadec-9-enoate + (2R)-3-[[(2,3-dihydroxypropoxy)(hydroxy)phosphoryl]oxy]-2-[[8-(2-octylcyclopropyl)octanoyl]oxy]propyl 8-(2-octylcyclopropyl)octanoate
Cofactors: S-adenosyl-L-methionine
Variants: C345A (the mutant shows little change from the wild type enzyme); C354S (the mutant shows little change from the wild type enzyme); S270A (the mutant enzyme is still able to cyclopropanate phosphatidylglycerol with comparable conversion to the wild type enzyme); S270G (the mutant enzyme is still able to cyclopropanate phosphatidylglycerol with comparable conversion to the wild type enzyme); Y137F (the mutation completely abolishes any catalytic activity on all phospholipids); Y350F (the mutant enzyme is still able to cyclopropanate phosphatidylglycerol with comparable conversion to the wild type enzyme, although the dicyclopropanated/monocyclopropanated ratio changed so that less dicyclopropanated is produced indicating a reduced affinity of the mutant for the monocyclopropanated lipid); Y350F (the mutation does not influence the binding mode of phosphatidylglycerol)
Subunits: homodimer
Cloning: expressed in Escherichia coli T7 cells
Names used: CFAS; cyclopropane fatty acid synthase